Pathway figure: Molecular mechanisms of PCD in depression
Paper: Targeting Programmed Cell Death in Depression: A Review of Traditional Chinese Medicine Interventions Based on Preclinical Evidence. Huanhuan Jia, et al. Neuropsychiatr Dis Treat. 2026;22(NA). PMC12998926, F1
Possible Homo sapiens genes, matched automatically to the figure's text: BAX, NLRP3, IL1B, ATF6, RIPK3, GPX4, MLKL, ULK1, ATG16L1, DLAT, FES

Caption: Molecular mechanisms of PCD in depression. The extrinsic apoptotic pathway (Caspase-8/10), intrinsic apoptotic pathway (BH3-only proteins), and ER pathway can all induce apoptosis. The occurrence of pyroptosis depends on the classical pathway, which is mediated by NLRP3-Caspase-1, and the nonclassical pathway, which is mediated by LPS-Caspase-4/5/11. Ferroptosis is triggered by Fe2+ overload, lipid peroxidation (PUFAs), and dysregulation of the antioxidant defense system (System Xc−/GSH/GPX4). Necroptosis is regulated mainly by the RIPK1-RIPK3-MLKL axis. AMPK can induce autophagy either by inhibiting the phosphorylation of mTORC1 or directly inducing the phosphorylation of the ULK1 complex. Cuproptosis in cells can be caused by increased Cu+ levels, the accumulation of DLAT, and the loss of Fe-S clusters, all of which are induced by FDX1. This diagram was created at https://www.biorender.com
